Candidate Homo sapiens genes, from OCR of the figure and alias matching: NFKB2, AKT2, AKT1, NFKB1, RELA, AKT3, RELB, YY1, PIK3CG, PIK3R3, PIK3R5, REL, PIK3CA, PIK3CB, PIK3CD, PTEN, PIK3R4, PIK3R6

Caption: Relationship between the downregulation of PTEN and autophagy. In most cancer cells, the expression of PTEN is either downregulated or absent. PTEN downregulation is the result, in part, of the hyperactivation of NFκB and the downstream overexpression of the PTEN repressor YY1. The inhibition of PTEN results in the failure to inhibit the PI3K/AKT pathway and in the activation of Beclin-1 and the induction of autophagy (solid lines). In contrast, the overexpression of PTEN, as a result of the inhibition of NFκB activity and the PTEN repressor target YY1, results in inhibition of the PI3K/AKT pathway, inhibition of Beclin-1, and failure to induce autophagy (dashed lines).
Paper: Linking Autophagy and the Dysregulated NFκB/SNAIL/YY1/RKIP/PTEN Loop in Cancer: Therapeutic Implications. Benjamin Bonavida. Crit Rev Oncog. 2018;23(5-6):307-320. PMC6370039, F4
Pathway figure: Relationship between the downregulation of PTEN and autophagy
